A compound

Properties
- Formula: C22H17NO4
- Exact mass: 359.1158
- Mol weight: 359.37

The compound described above: Crinasiatine
KEGG compound C10584

Cross-references
- CAS: 97682-69-4
- PubChem: 12767
- KNApSAcK: C00002329
- NIKKAJI: J2.770.469G
